Regulator: ARHGAP5 (Rho GTPase activating protein 5)
Species: Homo sapiens
Database: CollecTRI2
Regulator class: candidate transcription cofactor
Content: signed links from curated resources and from text mining of abstracts (ExTRI2); counts in brackets are statements of an increase or a decrease

Activated targets (7):
- ACTA1 (actin alpha 1, skeletal muscle): ExTRI2; PMID 23717689
- CDKN2A (cyclin dependent kinase inhibitor 2A): ExTRI2; PMID 19713466
- FN1 (fibronectin 1): ExTRI2; PMID 23717689
- LOX (lysyl oxidase): ExTRI2; PMID 23717689
- MMP14 (matrix metallopeptidase 14): ExTRI2; PMID 18505793
- NOS2 (nitric oxide synthase 2): ExTRI2; PMID 12948935
- RAC1 (Rac family small GTPase 1): ExTRI2; PMID 20860838

Repressed targets (7):
- ARHGAP1 (Rho GTPase activating protein 1): ExTRI2; PMID 18948007
- EGFR (epidermal growth factor receptor): ExTRI2 (0 up, 3 down); PMID 24316134
- MMP2 (matrix metallopeptidase 2): ExTRI2 (1 up, 1 down); PMID 18505793, 24316134
- PIAS1 (protein inhibitor of activated STAT 1): ExTRI2; PMID 12948935
- RHOA (ras homolog family member A): ExTRI2 (1 up, 7 down); PMID 18996642, 32483433, 27601938, 24858043, 15169898, 35130628, 23552690
- TGFB1 (transforming growth factor beta 1): ExTRI2 (1 up, 1 down); PMID 28176763, 23717689
- THBS1 (thrombospondin 1): ExTRI2; PMID 19703301

Targets with no sign in the literature, given a positive sign by the database's default rules (1):
- GNRH1 (gonadotropin releasing hormone 1): ExTRI2; PMID 36178483
